Reaction: Veratryl alcohol + N,N-Dimethyl-4-nitrosoaniline <-> Veratraldehyde + 4-(Hydroxylamino)-N,N-dimethylaniline (SABIO-RK)

Rhodococcus erythropolis: NDMA-dependent alcohol dehydrogenase (EC 1.1.99.36).
  N,N-Dimethyl-4-nitrosoaniline + Veratryl alcohol => 4-(Hydroxylamino)-N,N-dimethylaniline + Veratraldehyde; rate law Allosteric feedback inhibition; pH 7, 20 °C; Km(Veratryl alcohol) 0.00016 M, Vmax 3e-05 mol s^-1 g^-1, Ki(Veratryl alcohol) 0.0059 M, concentration(N,N-Dimethyl-4-nitrosoaniline) 2.8e-05 M, concentration(Veratryl alcohol) 1e-06 to 0.2 M, Vmax/Km(Veratryl alcohol) 200 s^-1 g^-1